SynGO synapse annotation of Gng2
Organism: Mus musculus
Type: Gene Ontology causal activity model
Rationale: Figure 1a: experimental design; to determine the specificities of G-protein Gβγ subunits for the SNARE complex upon activation of α2a-Adrenergic Receptor (ADRA2A), authors used synaptosomes collected from the brains of wild-type, α2aAR KO, and FLAG-α2a-Adrenergic Receptor mice and co-IP of SNAP25 and Gβγ. Figure 3, 7: anti-SNAP25 pulldown yields Gγ2 (GNG2) and the relative amount thereof was affected by epinephrine stimulation to activate the α2a-Adrenergic Receptor.. Experimental description: result section: "To determine the specificities of Gβγ subunits for the SNARE complex upon activation of α2aAR, we used synaptosomes collected from the brains of wild-type (WT), α2aAR KO, and FLAG-α2aAR mice." M&M: "Epinephrine (catalog E4642), prazosin (catalog P7791), and propranolol (catalog P0884) were purchased from Sigma-Aldrich." "For immunoprecipitations, rabbit anti-SNAP25 (Sigma-Aldrich, S9684) and rabbit ChromePure IgG (Jackson Immunoresearch, 011-030-003) were used."
Gene products: Gng2

Annotated activities:
1. activity of Gng2 [cell fractionation, immunodetection assay, mass spectrometry, pharmacological assay: PMID 34932372]
   occurs in: synapse [PMID 34932372]